MNXR130065: aldose reductase

Reaction: NADH (MNXM10) + H(+) (MNXM1) + 3-methoxybenzaldehyde (MNXM36601) = 3-Methoxybenzyl alcohol (MNXM36604) + NAD(+) (MNXM8)
Mass and charge balanced.
Compounds:
- NADH (MNXM10; chebi:57945), C21H27N7O14P2, charge -2, SMILES NC(=O)C1=CN([C@@H]2O[C@H](COP(=O)([O-])OP(=O)([O-])OC[C@H]3O[C@@H](N4C=NC5=C4N=CN=C5N)[C@H](O)[C@@H]3O)[C@@H](O)[C@H]2O)C=CC1
- H(+) (MNXM1; mnx:PROTON), H, charge 1, SMILES [H+]
- 3-methoxybenzaldehyde (MNXM36601; chebi:136805), C8H8O2, charge 0, SMILES COC1=CC(C=O)=CC=C1
- 3-Methoxybenzyl alcohol (MNXM36604; chebi:1580), C8H10O2, charge 0, SMILES COC1=CC=CC(CO)=C1
- NAD(+) (MNXM8; chebi:57540), C21H26N7O14P2, charge -1, SMILES NC(=O)C1=CC=C[N+]([C@@H]2O[C@H](COP(=O)([O-])OP(=O)([O-])OC[C@H]3O[C@@H](N4C=NC5=C4N=CN=C5N)[C@H](O)[C@@H]3O)[C@@H](O)[C@H]2O)=C1
EC numbers: 1.1.1.21 (aldose reductase)

The same reaction in each source database:
- SABIO-RK 10813: NADH + H+ + 3-Methoxybenzaldehyde = NAD+ + 3-Methoxybenzyl alcohol
